Lactate oxidation: steps and enzymes across species

Class: Metabolic intermediate metabolism. Curated in 1 organisms.

Members:
- Formylmethanofuran--tetrahydromethanopterin formyltransferase (EC 2.3.1.101), 1 protein: N-formylmethanofuran + 5,6,7,8-tetrahydromethanopterin + H(+) = N(5)-formyl-5,6,7,8-tetrahydromethanopterin + methanofuran
- Methenyltetrahydromethanopterin cyclohydrolase (EC 3.5.4.27), 1 protein: 5,10-methenyl-5,6,7,8-tetrahydromethanopterin + H2O = N(5)-formyl-5,6,7,8-tetrahydromethanopterin + H(+)
- 5,10-methylenetetrahydromethanopterin reductase (EC 1.5.98.2), 1 protein: 5-methyl-5,6,7,8-tetrahydromethanopterin + oxidized coenzyme F420-(gamma-L-Glu)(n) + H(+) = 5,10-methylenetetrahydromethanopterin + reduced coenzyme F420-(gamma-L-Glu)(n)
- F420-dependent methylenetetrahydromethanopterin dehydrogenase (EC 1.5.98.1), 1 protein: 5,10-methylenetetrahydromethanopterin + oxidized coenzyme F420-(gamma-L-Glu)(n) + 2 H(+) = 5,10-methenyl-5,6,7,8-tetrahydromethanopterin + reduced coenzyme F420-(gamma-L-Glu)(n)
